RHEA:57048: cytidine(32) in tRNA + S-sulfanyl-L-cysteinyl-[cysteine desulfurase] + AH2 + ATP = 2-thiocytidine(32) in tRNA + L-cysteinyl-[cysteine desulfurase] + A + AMP + diphosphate + H(+) (part 1 of 2)

Left side:
- cytidine(32) in tRNA: GENERIC:10288; reactive part CMP residue (CHEBI:82748, position 32)
- S-sulfanyl-L-cysteinyl-[cysteine desulfurase]: GENERIC:12157; reactive part S-sulfanyl-L-cysteine residue (CHEBI:61963)
- AH2 [hydrogen donor]: CHEBI:17499; formula H2R, charge 0; SMILES [H]*[H]
- ATP [ATP(4−)]: CHEBI:30616; formula C10H12N5O13P3, charge -4; SMILES Nc1ncnc2c1ncn2[C@@H]1O[C@H](COP(=O)([O-])OP(=O)([O-])OP(=O)([O-])[O-])[C@@H](O)[C@H]1O
Right side:
- 2-thiocytidine(32) in tRNA: GENERIC:14821; reactive part 2-thiocytidine 5'-monophosphate residue (CHEBI:141453)
- L-cysteinyl-[cysteine desulfurase]: GENERIC:12158; reactive part L-cysteine residue (CHEBI:29950)
- A [hydrogen acceptor]: CHEBI:13193; formula R, charge 0; SMILES *
- AMP [adenosine 5'-monophosphate(2−)]: CHEBI:456215; formula C10H12N5O7P, charge -2; SMILES Nc1ncnc2c1ncn2[C@@H]1O[C@H](COP(=O)([O-])[O-])[C@@H](O)[C@H]1O
- diphosphate [diphosphate(3−)]: CHEBI:33019; formula HO7P2, charge -3; SMILES O=P([O-])([O-])OP(=O)([O-])O
- H(+) [hydron]: CHEBI:15378; formula H, charge 1; SMILES [H+]
Reaction SMILES (left to right): *O[C@H]1[C@@H](O)[C@H](N2C=CC(N)=NC2=O)O[C@@H]1COP(*)(=O)[O-].*N[C@@H](CSS)C(*)=O.[H]*[H].NC1=NC=NC2=C1N=CN2[C@@H]1O[C@H](COP(=O)([O-])OP(=O)([O-])OP(=O)([O-])[O-])[C@@H](O)[C@H]1O>>*O[C@H]1[C@@H](O)[C@H](N2C=CC(N)=NC2=S)O[C@@H]1COP(*)(=O)[O-].*N[C@@H](CS)C(*)=O.*.NC1=NC=NC2=C1N=CN2[C@@H]1O[C@H](COP(=O)([O-])[O-])[C@@H](O)[C@H]1O.O=P([O-])([O-])OP(=O)([O-])O.[H+]
Status: approved, chemically balanced.
Cross-references: EcoCyc TRNA-S-TRANSFERASE-RXN; MetaCyc TRNA-S-TRANSFERASE-RXN

Enzymes curated in Swiss-Prot (302 proteins, 294 organisms):
- Escherichia coli (strain K12): ttcA, tRNA-cytidine(32) 2-sulfurtransferase (P76055; physiological direction left-to-right; experimental; PMID:24914049, PMID:14729701)
- Acaryochloris marina (strain MBIC 11017): ttcA, tRNA-cytidine(32) 2-sulfurtransferase (B0CEK4; physiological direction left-to-right; by sequence model)
- Acidovorax ebreus (strain TPSY) (Diaphorobacter sp. (strain TPSY)): ttcA, tRNA-cytidine(32) 2-sulfurtransferase (B9MCI6; physiological direction left-to-right; by sequence model)
- Acidovorax sp. (strain JS42): ttcA, tRNA-cytidine(32) 2-sulfurtransferase (A1W3C0; physiological direction left-to-right; by sequence model)
- Acinetobacter baumannii (strain AB0057): ttcA, tRNA-cytidine(32) 2-sulfurtransferase (B7I610; physiological direction left-to-right; by sequence model)
- Acinetobacter baumannii (strain AB307-0294): ttcA, tRNA-cytidine(32) 2-sulfurtransferase (B7GY44; physiological direction left-to-right; by sequence model)
- Acinetobacter baumannii (strain ACICU): ttcA, tRNA-cytidine(32) 2-sulfurtransferase (B2HXA8; physiological direction left-to-right; by sequence model)
- Acinetobacter baumannii (strain ATCC 17978 / DSM 105126 / CIP 53.77 / LMG 1025 / NCDC KC755 / 5377): ttcA, tRNA-cytidine(32) 2-sulfurtransferase (A3M828; physiological direction left-to-right; by sequence model)
- Acinetobacter baumannii (strain AYE): ttcA, tRNA-cytidine(32) 2-sulfurtransferase (B0VDQ2; physiological direction left-to-right; by sequence model)
- Acinetobacter baumannii (strain SDF): ttcA, tRNA-cytidine(32) 2-sulfurtransferase (B0VT10; physiological direction left-to-right; by sequence model)
- Acinetobacter baylyi (strain ATCC 33305 / BD413 / ADP1): ttcA, tRNA-cytidine(32) 2-sulfurtransferase (Q6F8Q3; physiological direction left-to-right; by sequence model)
- Actinobacillus pleuropneumoniae serotype 3 (strain JL03): ttcA, tRNA-cytidine(32) 2-sulfurtransferase (B0BPR8; physiological direction left-to-right; by sequence model)
- Actinobacillus pleuropneumoniae serotype 5b (strain L20): ttcA, tRNA-cytidine(32) 2-sulfurtransferase (A3N0Y3; physiological direction left-to-right; by sequence model)
- Actinobacillus pleuropneumoniae serotype 7 (strain AP76): ttcA, tRNA-cytidine(32) 2-sulfurtransferase (B3GXW8; physiological direction left-to-right; by sequence model)
- Actinobacillus succinogenes (strain ATCC 55618 / DSM 22257 / CCUG 43843 / 130Z): ttcA, tRNA-cytidine(32) 2-sulfurtransferase (A6VP68; physiological direction left-to-right; by sequence model)
- Aeromonas hydrophila subsp. hydrophila (strain ATCC 7966 / DSM 30187 / BCRC 13018 / CCUG 14551 / JCM 1027 / KCTC 2358 / NCIMB 9240 / NCTC 8049): ttcA, tRNA-cytidine(32) 2-sulfurtransferase (A0KKM7; physiological direction left-to-right; by sequence model)
- Aeromonas salmonicida (strain A449): ttcA, tRNA-cytidine(32) 2-sulfurtransferase (A4SMC4; physiological direction left-to-right; by sequence model)
- Agrobacterium fabrum (strain C58 / ATCC 33970) (Agrobacterium tumefaciens (strain C58)): ttcA, tRNA-cytidine(32) 2-sulfurtransferase (Q7CYD2; physiological direction left-to-right; by sequence model)
- Albidiferax ferrireducens (strain ATCC BAA-621 / DSM 15236 / T118) (Rhodoferax ferrireducens): ttcA, tRNA-cytidine(32) 2-sulfurtransferase (Q220I8; physiological direction left-to-right; by sequence model)
- Alcanivorax borkumensis (strain ATCC 700651 / DSM 11573 / NCIMB 13689 / SK2): ttcA, tRNA-cytidine(32) 2-sulfurtransferase (Q0VQ34; physiological direction left-to-right; by sequence model)
- Aliivibrio fischeri (strain ATCC 700601 / ES114) (Vibrio fischeri): ttcA, tRNA-cytidine(32) 2-sulfurtransferase (Q5E590; physiological direction left-to-right; by sequence model)
- Aliivibrio fischeri (strain MJ11) (Vibrio fischeri): ttcA, tRNA-cytidine(32) 2-sulfurtransferase (B5FE41; physiological direction left-to-right; by sequence model)
- Aliivibrio salmonicida (strain LFI1238) (Vibrio salmonicida (strain LFI1238)): ttcA, tRNA-cytidine(32) 2-sulfurtransferase (B6ELU0; physiological direction left-to-right; by sequence model)
- Alkalilimnicola ehrlichii (strain ATCC BAA-1101 / DSM 17681 / MLHE-1): ttcA, tRNA-cytidine(32) 2-sulfurtransferase (Q0AA41; physiological direction left-to-right; by sequence model)
- Anaeromyxobacter dehalogenans (strain 2CP-C): ttcA, tRNA-cytidine(32) 2-sulfurtransferase (Q2IPE3; physiological direction left-to-right; by sequence model)
- Anaeromyxobacter dehalogenans (strain ATCC BAA-258 / DSM 21875 / 2CP-1): ttcA, tRNA-cytidine(32) 2-sulfurtransferase (B8JEH9; physiological direction left-to-right; by sequence model)
- Anaeromyxobacter sp. (strain Fw109-5): ttcA, tRNA-cytidine(32) 2-sulfurtransferase (A7H8W2; physiological direction left-to-right; by sequence model)
- Anaeromyxobacter sp. (strain K): ttcA, tRNA-cytidine(32) 2-sulfurtransferase (B4UF77; physiological direction left-to-right; by sequence model)
- Aromatoleum aromaticum (strain DSM 19018 / LMG 30748 / EbN1) (Azoarcus sp. (strain EbN1)): ttcA, tRNA-cytidine(32) 2-sulfurtransferase (Q5P3T7; physiological direction left-to-right; by sequence model)
- Azoarcus olearius: ttcA, tRNA-cytidine(32) 2-sulfurtransferase (A1K2P7; physiological direction left-to-right; by sequence model)
- Azotobacter vinelandii (strain DJ / ATCC BAA-1303): ttcA, tRNA-cytidine(32) 2-sulfurtransferase (C1DPQ6; physiological direction left-to-right; by sequence model)
- Bartonella bacilliformis (strain ATCC 35685 / KC583 / Herrer 020/F12,63): ttcA, tRNA-cytidine(32) 2-sulfurtransferase (A1UT10; physiological direction left-to-right; by sequence model)
- Bartonella henselae (strain ATCC 49882 / DSM 28221 / CCUG 30454 / Houston 1) (Rochalimaea henselae): ttcA, tRNA-cytidine(32) 2-sulfurtransferase (Q6G5E1; physiological direction left-to-right; by sequence model)
- Bartonella tribocorum (strain DSM 28219 / CCUG 45778 / CIP 105476 / IBS 506): ttcA, tRNA-cytidine(32) 2-sulfurtransferase (A9IUA2; physiological direction left-to-right; by sequence model)
- Bdellovibrio bacteriovorus (strain ATCC 15356 / DSM 50701 / NCIMB 9529 / HD100): ttcA, tRNA-cytidine(32) 2-sulfurtransferase (Q6MLE7; physiological direction left-to-right; by sequence model)
- Bordetella avium (strain 197N): ttcA, tRNA-cytidine(32) 2-sulfurtransferase (Q2KU24; physiological direction left-to-right; by sequence model)
- Bordetella bronchiseptica (strain ATCC BAA-588 / NCTC 13252 / RB50) (Alcaligenes bronchisepticus): ttcA, tRNA-cytidine(32) 2-sulfurtransferase (Q7WEL6; physiological direction left-to-right; by sequence model)
- Bordetella parapertussis (strain 12822 / ATCC BAA-587 / NCTC 13253): ttcA, tRNA-cytidine(32) 2-sulfurtransferase (Q7W398; physiological direction left-to-right; by sequence model)
- Bordetella pertussis (strain Tohama I / ATCC BAA-589 / NCTC 13251): ttcA, tRNA-cytidine(32) 2-sulfurtransferase (Q7VU56; physiological direction left-to-right; by sequence model)
- Bordetella petrii (strain ATCC BAA-461 / DSM 12804 / CCUG 43448 / CIP 107267 / Se-1111R): ttcA, tRNA-cytidine(32) 2-sulfurtransferase (A9HY25; physiological direction left-to-right; by sequence model)
- Brucella abortus (strain 2308): ttcA, tRNA-cytidine(32) 2-sulfurtransferase (Q2YNH1; physiological direction left-to-right; by sequence model)
- Brucella abortus (strain S19): ttcA, tRNA-cytidine(32) 2-sulfurtransferase (B2S568; physiological direction left-to-right; by sequence model)
- Brucella abortus biovar 1 (strain 9-941): ttcA, tRNA-cytidine(32) 2-sulfurtransferase (Q57DS4; physiological direction left-to-right; by sequence model)
- Brucella anthropi (strain ATCC 49188 / DSM 6882 / CCUG 24695 / JCM 21032 / LMG 3331 / NBRC 15819 / NCTC 12168 / Alc 37) (Ochrobactrum anthropi): ttcA, tRNA-cytidine(32) 2-sulfurtransferase (A6X1K4; physiological direction left-to-right; by sequence model)
- Brucella canis (strain ATCC 23365 / NCTC 10854 / RM-666): ttcA, tRNA-cytidine(32) 2-sulfurtransferase (A9MAK8; physiological direction left-to-right; by sequence model)
- Brucella melitensis biotype 1 (strain ATCC 23456 / CCUG 17765 / NCTC 10094 / 16M): ttcA, tRNA-cytidine(32) 2-sulfurtransferase (Q8YGM6; physiological direction left-to-right; by sequence model)
- Brucella melitensis biotype 2 (strain ATCC 23457): ttcA, tRNA-cytidine(32) 2-sulfurtransferase (C0RIG5; physiological direction left-to-right; by sequence model)
- Brucella ovis (strain ATCC 25840 / 63/290 / NCTC 10512): ttcA, tRNA-cytidine(32) 2-sulfurtransferase (A5VQ10; physiological direction left-to-right; by sequence model)
- Brucella suis (strain ATCC 23445 / NCTC 10510): ttcA, tRNA-cytidine(32) 2-sulfurtransferase (B0CLF8; physiological direction left-to-right; by sequence model)
- Brucella suis biovar 1 (strain 1330): ttcA, tRNA-cytidine(32) 2-sulfurtransferase (Q8G189; physiological direction left-to-right; by sequence model)
- Burkholderia ambifaria (strain ATCC BAA-244 / DSM 16087 / CCUG 44356 / LMG 19182 / AMMD) (Burkholderia cepacia (strain AMMD)): ttcA, tRNA-cytidine(32) 2-sulfurtransferase (Q0BB90; physiological direction left-to-right; by sequence model)
- Burkholderia ambifaria (strain MC40-6): ttcA, tRNA-cytidine(32) 2-sulfurtransferase (B1YP61; physiological direction left-to-right; by sequence model)
- Burkholderia cenocepacia (strain HI2424): ttcA, tRNA-cytidine(32) 2-sulfurtransferase (A0KB51; physiological direction left-to-right; by sequence model)
- Burkholderia lata (strain ATCC 17760 / DSM 23089 / LMG 22485 / NCIMB 9086 / R18194 / 383): ttcA, tRNA-cytidine(32) 2-sulfurtransferase (Q39C93; physiological direction left-to-right; by sequence model)
- Burkholderia mallei (strain ATCC 23344): ttcA, tRNA-cytidine(32) 2-sulfurtransferase (Q62EN9; physiological direction left-to-right; by sequence model)
- Burkholderia mallei (strain NCTC 10229): ttcA, tRNA-cytidine(32) 2-sulfurtransferase (A2S7T4; physiological direction left-to-right; by sequence model)
- Burkholderia mallei (strain NCTC 10247): ttcA, tRNA-cytidine(32) 2-sulfurtransferase (A3MND8; physiological direction left-to-right; by sequence model)
- Burkholderia mallei (strain SAVP1): ttcA, tRNA-cytidine(32) 2-sulfurtransferase (A1V7Z5; physiological direction left-to-right; by sequence model)
- Burkholderia multivorans (strain ATCC 17616 / 249): ttcA, tRNA-cytidine(32) 2-sulfurtransferase (A9AKB0; physiological direction left-to-right; by sequence model)
- Burkholderia orbicola (strain AU 1054): ttcA, tRNA-cytidine(32) 2-sulfurtransferase (Q1BSY9; physiological direction left-to-right; by sequence model)
- Burkholderia orbicola (strain MC0-3): ttcA, tRNA-cytidine(32) 2-sulfurtransferase (B1JZU7; physiological direction left-to-right; by sequence model)
- Burkholderia pseudomallei (strain 1106a): ttcA, tRNA-cytidine(32) 2-sulfurtransferase (A3NQK2; physiological direction left-to-right; by sequence model)
- Burkholderia pseudomallei (strain 1710b): ttcA, tRNA-cytidine(32) 2-sulfurtransferase (Q3JWX0; physiological direction left-to-right; by sequence model)
- Burkholderia pseudomallei (strain 668): ttcA, tRNA-cytidine(32) 2-sulfurtransferase (A3N4V9; physiological direction left-to-right; by sequence model)
- Burkholderia pseudomallei (strain K96243): ttcA, tRNA-cytidine(32) 2-sulfurtransferase (Q63Y74; physiological direction left-to-right; by sequence model)
- Burkholderia thailandensis (strain ATCC 700388 / DSM 13276 / CCUG 48851 / CIP 106301 / E264): ttcA, tRNA-cytidine(32) 2-sulfurtransferase (Q2T1V1; physiological direction left-to-right; by sequence model)
- Burkholderia vietnamiensis (strain G4 / LMG 22486) (Burkholderia cepacia (strain R1808)): ttcA, tRNA-cytidine(32) 2-sulfurtransferase (A4JIF6; physiological direction left-to-right; by sequence model)
- Cellvibrio japonicus (strain Ueda107) (Pseudomonas fluorescens subsp. cellulosa): ttcA, tRNA-cytidine(32) 2-sulfurtransferase (B3PID5; physiological direction left-to-right; by sequence model)
- Cereibacter sphaeroides (strain ATCC 17023 / DSM 158 / JCM 6121 / CCUG 31486 / LMG 2827 / NBRC 12203 / NCIMB 8253 / ATH 2.4.1.) (Rhodobacter sphaeroides): ttcA, tRNA-cytidine(32) 2-sulfurtransferase (Q3IYY8; physiological direction left-to-right; by sequence model)
- Cereibacter sphaeroides (strain ATCC 17025 / ATH 2.4.3) (Rhodobacter sphaeroides): ttcA, tRNA-cytidine(32) 2-sulfurtransferase (A4WWJ3; physiological direction left-to-right; by sequence model)
- Cereibacter sphaeroides (strain ATCC 17029 / ATH 2.4.9) (Rhodobacter sphaeroides): ttcA, tRNA-cytidine(32) 2-sulfurtransferase (A3PNA9; physiological direction left-to-right; by sequence model)
- Cereibacter sphaeroides (strain KD131 / KCTC 12085) (Rhodobacter sphaeroides): ttcA, tRNA-cytidine(32) 2-sulfurtransferase (B9KNZ4; physiological direction left-to-right; by sequence model)
- Chelativorans sp. (strain BNC1): ttcA, tRNA-cytidine(32) 2-sulfurtransferase (Q11IV8; physiological direction left-to-right; by sequence model)
- Chromobacterium violaceum (strain ATCC 12472 / DSM 30191 / JCM 1249 / CCUG 213 / NBRC 12614 / NCIMB 9131 / NCTC 9757 / MK): ttcA, tRNA-cytidine(32) 2-sulfurtransferase (Q7NQK6; physiological direction left-to-right; by sequence model)
- Chromohalobacter israelensis (strain ATCC BAA-138 / DSM 3043 / CIP 106854 / NCIMB 13768 / 1H11) (Chromohalobacter salexigens): ttcA, tRNA-cytidine(32) 2-sulfurtransferase (Q1QZ76; physiological direction left-to-right; by sequence model)
- Citrifermentans bemidjiense (strain ATCC BAA-1014 / DSM 16622 / JCM 12645 / Bem) (Geobacter bemidjiensis): ttcA, tRNA-cytidine(32) 2-sulfurtransferase (B5ED57; physiological direction left-to-right; by sequence model)
- Citrobacter koseri (strain ATCC BAA-895 / CDC 4225-83 / SGSC4696): ttcA, tRNA-cytidine(32) 2-sulfurtransferase (A8AGE0; physiological direction left-to-right; by sequence model)
- Colwellia psychrerythraea (strain 34H / ATCC BAA-681) (Vibrio psychroerythus): ttcA, tRNA-cytidine(32) 2-sulfurtransferase (Q47ZU5; physiological direction left-to-right; by sequence model)
- Coxiella burnetii (strain CbuG_Q212) (Coxiella burnetii (strain Q212)): ttcA, tRNA-cytidine(32) 2-sulfurtransferase (B6J031; physiological direction left-to-right; by sequence model)
- Coxiella burnetii (strain CbuK_Q154) (Coxiella burnetii (strain Q154)): ttcA, tRNA-cytidine(32) 2-sulfurtransferase (B6J7A4; physiological direction left-to-right; by sequence model)
- Coxiella burnetii (strain Dugway 5J108-111): ttcA, tRNA-cytidine(32) 2-sulfurtransferase (A9KE14; physiological direction left-to-right; by sequence model)
- Coxiella burnetii (strain RSA 331 / Henzerling II): ttcA, tRNA-cytidine(32) 2-sulfurtransferase (A9NCM4; physiological direction left-to-right; by sequence model)
- Coxiella burnetii (strain RSA 493 / Nine Mile phase I): ttcA, tRNA-cytidine(32) 2-sulfurtransferase (Q83CP2; physiological direction left-to-right; by sequence model)
- Cronobacter sakazakii (strain ATCC BAA-894) (Enterobacter sakazakii): ttcA, tRNA-cytidine(32) 2-sulfurtransferase (A7MLI7; physiological direction left-to-right; by sequence model)
- Cupriavidus metallidurans (strain ATCC 43123 / DSM 2839 / NBRC 102507 / CH34) (Ralstonia metallidurans): ttcA, tRNA-cytidine(32) 2-sulfurtransferase (Q1LS06; physiological direction left-to-right; by sequence model)
- Cupriavidus necator (strain ATCC 17699 / DSM 428 / KCTC 22496 / NCIMB 10442 / H16 / Stanier 337) (Ralstonia eutropha): ttcA, tRNA-cytidine(32) 2-sulfurtransferase (Q0KF09; physiological direction left-to-right; by sequence model)
- Cupriavidus pinatubonensis (strain JMP 134 / LMG 1197) (Cupriavidus necator (strain JMP 134)): ttcA, tRNA-cytidine(32) 2-sulfurtransferase (Q476S4; physiological direction left-to-right; by sequence model)
- Cupriavidus taiwanensis (strain DSM 17343 / BCRC 17206 / CCUG 44338 / CIP 107171 / LMG 19424 / R1) (Ralstonia taiwanensis (strain LMG 19424)): ttcA, tRNA-cytidine(32) 2-sulfurtransferase (B2AGH6; physiological direction left-to-right; by sequence model)
- Cytophaga hutchinsonii (strain ATCC 33406 / DSM 1761 / CIP 103989 / NBRC 15051 / NCIMB 9469 / D465): ttcA, tRNA-cytidine(32) 2-sulfurtransferase (Q11U13; physiological direction left-to-right; by sequence model)
- Dechloromonas aromatica (strain RCB): ttcA, tRNA-cytidine(32) 2-sulfurtransferase (Q477W2; physiological direction left-to-right; by sequence model)
- Deinococcus geothermalis (strain DSM 11300 / CIP 105573 / AG-3a): ttcA, tRNA-cytidine(32) 2-sulfurtransferase (Q1IX43; physiological direction left-to-right; by sequence model)
- Deinococcus radiodurans (strain ATCC 13939 / DSM 20539 / JCM 16871 / CCUG 27074 / LMG 4051 / NBRC 15346 / NCIMB 9279 / VKM B-1422 / R1): ttcA, tRNA-cytidine(32) 2-sulfurtransferase (Q9RX35; physiological direction left-to-right; by sequence model)
- Delftia acidovorans (strain DSM 14801 / SPH-1): ttcA, tRNA-cytidine(32) 2-sulfurtransferase (A9BXV6; physiological direction left-to-right; by sequence model)
- Dichelobacter nodosus (strain VCS1703A): ttcA, tRNA-cytidine(32) 2-sulfurtransferase (A5EXQ4; physiological direction left-to-right; by sequence model)
- Dinoroseobacter shibae (strain DSM 16493 / NCIMB 14021 / DFL 12): ttcA, tRNA-cytidine(32) 2-sulfurtransferase (A8LMA2; physiological direction left-to-right; by sequence model)
- Ectopseudomonas mendocina (strain ymp) (Pseudomonas mendocina): ttcA, tRNA-cytidine(32) 2-sulfurtransferase (A4XWK1; physiological direction left-to-right; by sequence model)
- Enterobacter sp. (strain 638): ttcA, tRNA-cytidine(32) 2-sulfurtransferase (A4WAT7; physiological direction left-to-right; by sequence model)
- Erwinia tasmaniensis (strain DSM 17950 / CFBP 7177 / CIP 109463 / NCPPB 4357 / Et1/99): ttcA, tRNA-cytidine(32) 2-sulfurtransferase (B2VKN8; physiological direction left-to-right; by sequence model)
- Escherichia coli (strain 55989 / EAEC): ttcA, tRNA-cytidine(32) 2-sulfurtransferase (B7L5B2; physiological direction left-to-right; by sequence model)
- Escherichia coli (strain ATCC 8739 / DSM 1576 / NBRC 3972 / NCIMB 8545 / WDCM 00012 / Crooks): ttcA, tRNA-cytidine(32) 2-sulfurtransferase (B1ISR7; physiological direction left-to-right; by sequence model)
- Escherichia coli (strain K12 / DH10B): ttcA, tRNA-cytidine(32) 2-sulfurtransferase (B1XCH3; physiological direction left-to-right; by sequence model)
- Escherichia coli (strain K12 / MC4100 / BW2952): ttcA, tRNA-cytidine(32) 2-sulfurtransferase (C4ZV92; physiological direction left-to-right; by sequence model)
- Escherichia coli (strain SE11): ttcA, tRNA-cytidine(32) 2-sulfurtransferase (B6IA61; physiological direction left-to-right; by sequence model)
- Escherichia coli (strain SMS-3-5 / SECEC): ttcA, tRNA-cytidine(32) 2-sulfurtransferase (B1LG84; physiological direction left-to-right; by sequence model)
- Escherichia coli (strain UTI89 / UPEC): ttcA, tRNA-cytidine(32) 2-sulfurtransferase (Q1RC21; physiological direction left-to-right; by sequence model)
- Escherichia coli O127:H6 (strain E2348/69 / EPEC): ttcA, tRNA-cytidine(32) 2-sulfurtransferase (B7URE9; physiological direction left-to-right; by sequence model)
- Escherichia coli O139:H28 (strain E24377A / ETEC): ttcA, tRNA-cytidine(32) 2-sulfurtransferase (A7ZLH4; physiological direction left-to-right; by sequence model)
- Escherichia coli O157:H7: ttcA, tRNA-cytidine(32) 2-sulfurtransferase (Q8X8Q5; physiological direction left-to-right; by sequence model)
- Escherichia coli O157:H7 (strain EC4115 / EHEC): ttcA, tRNA-cytidine(32) 2-sulfurtransferase (B5Z0R4; physiological direction left-to-right; by sequence model)
- Escherichia coli O17:K52:H18 (strain UMN026 / ExPEC): ttcA, tRNA-cytidine(32) 2-sulfurtransferase (B7N4F3; physiological direction left-to-right; by sequence model)
- Escherichia coli O1:K1 / APEC: ttcA, tRNA-cytidine(32) 2-sulfurtransferase (A1AAV5; physiological direction left-to-right; by sequence model)
- Escherichia coli O45:K1 (strain S88 / ExPEC): ttcA, tRNA-cytidine(32) 2-sulfurtransferase (B7MM21; physiological direction left-to-right; by sequence model)
- Escherichia coli O6:H1 (strain CFT073 / ATCC 700928 / UPEC): ttcA, tRNA-cytidine(32) 2-sulfurtransferase (Q8FHP6; physiological direction left-to-right; by sequence model)
- Escherichia coli O6:K15:H31 (strain 536 / UPEC): ttcA, tRNA-cytidine(32) 2-sulfurtransferase (Q0TI22; physiological direction left-to-right; by sequence model)
- Escherichia coli O7:K1 (strain IAI39 / ExPEC): ttcA, tRNA-cytidine(32) 2-sulfurtransferase (B7NHP6; physiological direction left-to-right; by sequence model)
- Escherichia coli O8 (strain IAI1): ttcA, tRNA-cytidine(32) 2-sulfurtransferase (B7LYL5; physiological direction left-to-right; by sequence model)
- Escherichia coli O81 (strain ED1a): ttcA, tRNA-cytidine(32) 2-sulfurtransferase (B7MUI7; physiological direction left-to-right; by sequence model)
- Escherichia coli O9:H4 (strain HS): ttcA, tRNA-cytidine(32) 2-sulfurtransferase (A7ZZT7; physiological direction left-to-right; by sequence model)
- Escherichia fergusonii (strain ATCC 35469 / DSM 13698 / CCUG 18766 / IAM 14443 / JCM 21226 / LMG 7866 / NBRC 102419 / NCTC 12128 / CDC 0568-73): ttcA, tRNA-cytidine(32) 2-sulfurtransferase (B7LRU9; physiological direction left-to-right; by sequence model)
- Francisella philomiragia subsp. philomiragia (strain ATCC 25017 / CCUG 19701 / FSC 153 / O#319-036): ttcA1, tRNA-cytidine(32) 2-sulfurtransferase 1 (B0TY35; physiological direction left-to-right; by sequence model); ttcA2, tRNA-cytidine(32) 2-sulfurtransferase 2 (B0U092; physiological direction left-to-right; by sequence model)
- Francisella tularensis subsp. holarctica (strain FTNF002-00 / FTA): ttcA1, tRNA-cytidine(32) 2-sulfurtransferase 1 (A7NBC6; physiological direction left-to-right; by sequence model); ttcA2, tRNA-cytidine(32) 2-sulfurtransferase 2 (A7NC76; physiological direction left-to-right; by sequence model)
- Francisella tularensis subsp. holarctica (strain LVS): ttcA2, tRNA-cytidine(32) 2-sulfurtransferase 2 (Q2A3F9; physiological direction left-to-right; by sequence model); ttcA1, tRNA-cytidine(32) 2-sulfurtransferase 1 (Q2A447; physiological direction left-to-right; by sequence model)
- Francisella tularensis subsp. holarctica (strain OSU18): ttcA2, tRNA-cytidine(32) 2-sulfurtransferase 2 (Q0BLX1; physiological direction left-to-right; by sequence model); ttcA1, tRNA-cytidine(32) 2-sulfurtransferase 1 (Q0BMI3; physiological direction left-to-right; by sequence model)
- Francisella tularensis subsp. mediasiatica (strain FSC147): ttcA, tRNA-cytidine(32) 2-sulfurtransferase (B2SGI4; physiological direction left-to-right; by sequence model)
- Francisella tularensis subsp. novicida (strain ATCC 15482 / CCUG 33449 / U112): ttcA1, tRNA-cytidine(32) 2-sulfurtransferase 1 (A0Q6E3; physiological direction left-to-right; by sequence model); ttcA2, tRNA-cytidine(32) 2-sulfurtransferase 2 (A0Q736; physiological direction left-to-right; by sequence model)
- Francisella tularensis subsp. tularensis (strain FSC 198): ttcA2, tRNA-cytidine(32) 2-sulfurtransferase 2 (Q14H45; physiological direction left-to-right; by sequence model); ttcA1, tRNA-cytidine(32) 2-sulfurtransferase 1 (Q14HG9; physiological direction left-to-right; by sequence model)
- Francisella tularensis subsp. tularensis (strain SCHU S4 / Schu 4): ttcA2, tRNA-cytidine(32) 2-sulfurtransferase 2 (Q5NFP3; physiological direction left-to-right; by sequence model); ttcA1, tRNA-cytidine(32) 2-sulfurtransferase 1 (Q5NG17; physiological direction left-to-right; by sequence model)
- Francisella tularensis subsp. tularensis (strain WY96-3418): ttcA1, tRNA-cytidine(32) 2-sulfurtransferase 1 (A4IXY7; physiological direction left-to-right; by sequence model); ttcA2, tRNA-cytidine(32) 2-sulfurtransferase 2 (A4IYL5; physiological direction left-to-right; by sequence model)
- Geobacter metallireducens (strain ATCC 53774 / DSM 7210 / GS-15): ttcA, tRNA-cytidine(32) 2-sulfurtransferase (Q39QC5; physiological direction left-to-right; by sequence model)
- Geobacter sp. (strain M21): ttcA, tRNA-cytidine(32) 2-sulfurtransferase (C6E087; physiological direction left-to-right; by sequence model)
- Geobacter sulfurreducens (strain ATCC 51573 / DSM 12127 / PCA): ttcA, tRNA-cytidine(32) 2-sulfurtransferase (Q74GW7; physiological direction left-to-right; by sequence model)
- Geotalea daltonii (strain DSM 22248 / JCM 15807 / FRC-32) (Geobacter daltonii): ttcA, tRNA-cytidine(32) 2-sulfurtransferase (B9M1Y2; physiological direction left-to-right; by sequence model)
- Geotalea uraniireducens (strain Rf4) (Geobacter uraniireducens): ttcA, tRNA-cytidine(32) 2-sulfurtransferase (A5GBX4; physiological direction left-to-right; by sequence model)
- Haemophilus ducreyi (strain 35000HP / ATCC 700724): ttcA, tRNA-cytidine(32) 2-sulfurtransferase (Q7VKY7; physiological direction left-to-right; by sequence model)
- Haemophilus influenzae (strain 86-028NP): ttcA, tRNA-cytidine(32) 2-sulfurtransferase (Q4QK81; physiological direction left-to-right; by sequence model)
- Haemophilus influenzae (strain ATCC 51907 / DSM 11121 / KW20 / Rd): ttcA, tRNA-cytidine(32) 2-sulfurtransferase (Q57184; physiological direction left-to-right; by sequence model)
- Haemophilus influenzae (strain PittEE): ttcA, tRNA-cytidine(32) 2-sulfurtransferase (A5UBX9; physiological direction left-to-right; by sequence model)
- Hahella chejuensis (strain KCTC 2396): ttcA, tRNA-cytidine(32) 2-sulfurtransferase (Q2SK22; physiological direction left-to-right; by sequence model)
- Herminiimonas arsenicoxydans: ttcA, tRNA-cytidine(32) 2-sulfurtransferase (A4G9W3; physiological direction left-to-right; by sequence model)
- Histophilus somni (strain 129Pt) (Haemophilus somnus): ttcA, tRNA-cytidine(32) 2-sulfurtransferase (Q0I3K3; physiological direction left-to-right; by sequence model)
- Histophilus somni (strain 2336) (Haemophilus somnus): ttcA, tRNA-cytidine(32) 2-sulfurtransferase (B0UU61; physiological direction left-to-right; by sequence model)
- Hyphomonas neptunium (strain ATCC 15444): ttcA, tRNA-cytidine(32) 2-sulfurtransferase (Q0BYJ5; physiological direction left-to-right; by sequence model)
